Pathway figure: Central role of USP18 in the regulation of type I IFN signaling pathways in pancreatic beta cells
Paper: USP18 is a key regulator of the interferon-driven gene network modulating pancreatic beta cell inflammation and apoptosis. I Santin, et al. Cell Death Dis. 2012 Nov;3(11):e419. PMC3542594, F8
Possible Homo sapiens genes, matched automatically to the figure's text: USP18, CXCL10, IL15, BCL2L11, TLE4, TFF1, PDSS1, BBC3, CASP1, CASP2, CASP4, CASP5, CASP6, CASP8, CASP9, CASP10, CASP12, CASP14, CASP3, CASP7

Caption: A model for the central role of USP18 in the regulation of type I IFN signaling pathways in pancreatic beta cells. Type I IFNs induce USP18 expression leading to a negative feedback on the STAT signaling pathway. This negative feedback decreases IFNα-induced chemokine production and prevents excessive inflammatory response in pancreatic beta cells. USP18 also inhibits STAT-regulated expression of DP5 and PUMA, and, by an unknown mechanism, expression of Bim. Inhibition of DP5, PUMA and Bim decreases caspases 9/3 activation, reducing IFNα-induced beta cell apoptosis. Interestingly, USP18 inhibits the expression of the T1D candidate gene MDA5, potentially decreasing the proinflammatory response of beta cells to a viral infection
